1-Deoxypentalenate (cpd31086) in ModelSEED biochemistry

formula C15H21O2, charge -1, mass 234.162; SMILES C[C@@H]1CC[C@H]2C(C(=O)[O-])=C[C@@H]3CC(C)(C)CC132; InChIKey DCFDRCCHOOORSB-QCMHXBKZSA-M

KEGG C20404

Consumed in:
- O2 + 2-Oxoglutarate + 1-Deoxypentalenate => CO2 + Succinate + 1-Deoxy-11beta-hydroxypentalenate (rxn40046, EC 1.14.11.35)
- O2 + 2 H+ + Reducedferredoxin + 1-Deoxypentalenate <=> H2O + Oxidizedferredoxin + Pentalenate (rxn40047, EC 1.14.15.11)